Putative glucose-1-phosphate thymidylyltransferase (strD, UniProt B1W377)

Organism: not recorded

Reactions catalysed:
Glucose 1-phosphate + Thymidine 5'-triphosphate <=> Pyrophosphate + dTDP-D-glucose